# 16alpha-hydroxysteroid dehydrogenase
EC 1.1.1.147
Class: Oxidoreductases > Acting on the CH-OH group of donors > With NAD+ or NADP+ as acceptor
Systematic name: 16alpha-hydroxysteroid:NAD(P)+ 16-oxidoreductase
Also called: 16alpha-hydroxy steroid dehydrogenase

Reaction:
- a 16alpha-hydroxysteroid + NAD(P)+ = a 16-oxosteroid + NAD(P)H + H+

Reactions in KEGG:
- 16alpha-Hydroxysteroid + NAD+ <=> 16-Oxosteroid + NADH + H+ (R03226)
- 16alpha-Hydroxysteroid + NADP+ <=> 16-Oxosteroid + NADPH + H+ (R03227)

Substrates:
- 16alpha-hydroxysteroid; NAD+; NADP+

Products:
- 16-oxosteroid; NADH; NADPH; H+

History:
- EC 1.1.1.147 created 1972

References:
- Meigs RA and Ryan KJ. 16-alpha-hydroxysteroid dehydrogenase of rat kidney. Purification, assay, and properties. J Biol Chem 241:4011-5 (1966) PMID:4380686
